# phospholipase C
EC 3.1.4.3
Class: Hydrolases > Acting on ester bonds > Phosphoric-diester hydrolases
Systematic name: phosphatidylcholine cholinephosphohydrolase
Also called: lipophosphodiesterase I; lecithinase C; Clostridium welchii alpha-toxin; Clostridium oedematiens beta- and gamma-toxins; lipophosphodiesterase C; phosphatidase C; heat-labile hemolysin; alpha-toxin

Reaction:
  a phosphatidylcholine + H2O = 1,2-diacyl-sn-glycerol + phosphocholine

Reactions in KEGG:
  1-Phosphatidyl-D-myo-inositol + H2O <=> Inositol 1-phosphate + 1,2-Diacyl-sn-glycerol (R03332)
  Phosphatidylglycerol + H2O <=> 1,2-Diacyl-sn-glycerol + sn-Glycerol 3-phosphate (R02027)
  Phosphatidylethanolamine + H2O <=> 1,2-Diacyl-sn-glycerol + Ethanolamine phosphate (R02052)
  O-1-Alk-1-enyl-2-acyl-sn-glycero-3-phosphoethanolamine + H2O <=> 1-Alkenyl-2-acylglycerol + Ethanolamine phosphate (R07381)
  Phosphatidylcholine + H2O <=> 1,2-Diacyl-sn-glycerol + Choline phosphate (R01312)

Substrates:
  phosphatidylcholine; H2O

Products:
  1,2-diacyl-sn-glycerol; phosphocholine

Pathways:
  Inositol phosphate metabolism (map00562)
  Glycerophospholipid metabolism (map00564)
  Ether lipid metabolism (map00565)
  Metabolic pathways (map01100)
  Biosynthesis of secondary metabolites (map01110)

Comment:
  The bacterial enzyme, which is a zinc protein, also acts on sphingomyelin and phosphatidylinositol; that from seminal plasma does not act on phosphatidylinositol.

Orthologs:
  phospholipase C / alpha-toxin (plc, cpa, K16619)
  phospholipase C (plc, K01114): Arabidopsis NPC1, NPC2, NPC4, NPC5, NPC6

History:
  EC 3.1.4.3 created 1961

References:
  DRUZHININA KV and KRITSMAN MG. [Lecithinase C in animal tissue.] Biokhimiia 17:77-81 (1952) PMID:13066482
  Little C and Otnass AB. The metal ion dependence of phospholipase C from Bacillus cereus. Biochim Biophys Acta 391:326-33 (1975) PMID:807246
  Sheikhnejad RG and Srivastava PN. Isolation and properties of a phosphatidylcholine-specific phospholipase C from bull seminal plasma. J Biol Chem 261:7544-9 (1986) PMID:3086312
  Takahashi T et al. Purification of Clostridium perfringens phospholipase C (alpha-toxin) by affinity chromatography on agarose-linked egg-yolk lipoprotein. Biochim Biophys Acta 351:155-71 (1974) PMID:4365891
